A human signalling or metabolic network element (an asterisk marks a variant)

Definition:
PI3K* -> PIP3 -> AKT -> MTOR -> S6K

Steps:
1) PI3K* (PIK3CA*) leads to PIP3 (Phosphatidylinositol-3, 4, 5-trisphosphate).
2) PIP3 activates AKT (AKT1, AKT2, AKT3).
3) AKT activates MTOR.
4) MTOR activates S6K (RPS6KB1, RPS6KB2).

Variants:
- 5290v2 (PI3K*)  PIK3CA amplification

Metabolites:
- Phosphatidylinositol-3,4,5-trisphosphate (C05981)

Genes:
- PIK3CA; phosphatidylinositol-4,5-bisphosphate 3-kinase catalytic subunit alpha (GeneID 5290)
- AKT1; AKT serine/threonine kinase 1 (GeneID 207)
- AKT2; AKT serine/threonine kinase 2 (GeneID 208)
- AKT3; AKT serine/threonine kinase 3 (GeneID 10000)
- MTOR; mechanistic target of rapamycin (GeneID 2475)
- RPS6KB1; ribosomal protein S6 kinase B1 (GeneID 6198)
- RPS6KB2; ribosomal protein S6 kinase B2 (GeneID 6199)

The network described above: Amplified PI3K to PI3K signaling pathway
KEGG network element N00050, Homo sapiens
Type: Variant

Network maps:
- Breast cancer (nt06270)
- PI3K signaling (cancer) (nt06214)

Pathways:
- Breast cancer (hsa05224)

Diseases:
- Breast cancer (H00031)

References:
- Mukohara T. PI3K mutations in breast cancer: prognostic and therapeutic implications. Breast Cancer (Dove Med Press) 7:111-23 (2015) doi:10.2147/BCTT.S60696
